Compound: Absinthin
KEGG compound C09286

Properties:
Formula: C30H40O6
Exact mass: 496.2825
Mol weight: 496.63

Classification:
Phytochemical compounds > Terpenoids > Sesquiterpenoids (C15) > Guaianolide

Cross-references:
CAS: 1362-42-1
PubChem: 11477
KNApSAcK: C00000172
NIKKAJI: J31.882E
